Organism: Bordetella bronchiseptica (strain ATCC BAA-588 / NCTC 13252 / RB50) (Alcaligenes bronchisepticus)

Sub-pathway: CoA from (R)-pantothenate
Step 1 of 5: Type III pantothenate kinase, gene coaX (BB0160), UniProt O88005, EC 2.7.1.33
  (R)-pantothenate + ATP = (R)-4'-phosphopantothenate + ADP + H(+) [RHEA:16373]
  Cofactors: NH4(+), K(+)
  Location: Cytoplasm
  Function: Catalyzes the phosphorylation of pantothenate (Pan), the first step in CoA biosynthesis.
  Evidence for the pathway: by sequence model
Step 4 of 5: Phosphopantetheine adenylyltransferase, gene coaD (BB0941), UniProt Q7WNU4, EC 2.7.7.3
  (R)-4'-phosphopantetheine + ATP + H(+) = 3'-dephospho-CoA + diphosphate [RHEA:19801]
  Cofactors: Mg(2+)
  Location: Cytoplasm
  Evidence for the pathway: by sequence model
Step 5 of 5: Dephospho-CoA kinase, gene coaE (BB4434), UniProt Q7WF46, EC 2.7.1.24
  3'-dephospho-CoA + ATP = ADP + CoA + H(+) [RHEA:18245]
  Location: Cytoplasm
  Evidence for the pathway: by sequence model

Pathway: coenzyme A biosynthesis (cofactor biosynthesis) in Bordetella bronchiseptica (strain ATCC BAA-588 / NCTC 13252 / RB50) (Alcaligenes bronchisepticus).
